Curated chemical-gene interactions, Comparative Toxicogenomics Database
Organism: Homo sapiens

The compound results in decreased expression of mRNA:
- BSG, MIR21, MMP2, MMP9 (PMID 28283413)
- CDH2, CLDN2, VIM (PMID 37121296)

The compound results in decreased expression of protein:
- CDH2, CLDN2, GPX4, RHOA, SLC7A11, VIM (PMID 37121296)

The compound results in increased expression of mRNA:
- RECK, TIMP1, TIMP2 (PMID 28283413)

The compound results in decreased phosphorylation of protein:
- AKT1 (PMID 28283413)
- STAT3 (PMID 37121296)

The compound results in decreased activity of protein:
- BCHE (PMID 31152736)

The compound results in increased expression of protein:
- CDH1 (PMID 37121296)

The compound results in decreased expression of:
- MIR21 (PMID 37121296)

The compound results in increased phosphorylation of protein:
- PRKAA1 (PMID 37121296)

The compound results in decreased localization of protein:
- RELA (PMID 37121296)

Interactions in context:
- the compound results in increased cleavage of and results in decreased expression of CASP3 protein (PMID 37121296)
- the compound results in increased cleavage of and results in decreased expression of CASP7 protein (PMID 37121296)
- the compound results in increased cleavage of and results in decreased expression of CASP9 protein (PMID 37121296)
- CLDN2 protein inhibits the reaction [the compound results in increased expression of CDH1 protein] (PMID 37121296)
- CLDN2 protein inhibits the reaction [the compound results in decreased expression of CDH2 protein] (PMID 37121296)
- acadesine promotes the reaction [the compound results in decreased expression of CLDN2 protein] (PMID 37121296)
- CLDN2 protein inhibits the reaction [the compound results in decreased expression of VIM protein] (PMID 37121296)
- the compound results in increased cleavage of and results in decreased expression of PARP1 protein (PMID 37121296)

Effects on cell and tissue processes:
- the compound results in increased cell death, in Lung, Cell Line, Tumor (PMID 28283413)
- the compound results in decreased cell population proliferation, in Lung, Cell Line, Tumor (PMID 28283413)
- the compound results in increased negative regulation of cell cycle G1/S phase transition, in Stomach, Cell Line, Tumor (PMID 37121296)
- CLDN2 protein inhibits the reaction [the compound results in increased negative regulation of cell migration], in Stomach, Cell Line, Tumor (PMID 37121296)
- the compound results in increased negative regulation of cell migration, in Stomach, Cell Line, Tumor (PMID 37121296)
- the compound results in increased negative regulation of epithelial to mesenchymal transition, in Stomach, Cell Line, Tumor (PMID 37121296)
- the compound results in increased negative regulation of ferroptosis, in Stomach, Cell Line, Tumor (PMID 37121296)
- the compound results in increased positive regulation of apoptotic process, in Stomach, Cell Line, Tumor (PMID 37121296)

Compound: solasodine (MeSH C012037)
